MNXR131583: 2,6-dioxo-6-phenylhexa-3-enoate hydrolase

Reaction: 2-Hydroxy-5-chloro-2,4-pentadienoate + benzoate = 2-Hydroxy-5-chloro-6-oxo-6-phenylhexa-2,4-dienoate + H2O
Not balanced or not checked.
Compounds:
- 2-Hydroxy-5-chloro-2,4-pentadienoate (MNXM165928; sabiorkM:28123)
- benzoate (MNXM217; chebi:16150), C7H5O2, charge -1, SMILES O=C([O-])C1=CC=CC=C1
- 2-Hydroxy-5-chloro-6-oxo-6-phenylhexa-2,4-dienoate (MNXM165929; sabiorkM:28124)
- H2O (WATER; mnx:WATER), H2O, charge 0, SMILES [H]O[H]
EC numbers: 3.7.1.8 (2,6-dioxo-6-phenylhexa-3-enoate hydrolase)

The same reaction in each source database:
- SABIO-RK 12905: H2O + 2-Hydroxy-5-chloro-6-oxo-6-phenylhexa-2,4-dienoate = Benzoate + 2-Hydroxy-5-chloro-2,4-pentadienoate
